Text mining of the figure suggests these Homo sapiens genes: SOCS1, STAT6, HDAC3
Text mining of the figure suggests these Mus musculus genes: Socs1, Stat6, Hdac3, ac

Caption: Mechanisms associated with epigenetic regulation/modification whereby iron shapes macrophage polarization. Iron supplementation may reduce miR-29a expression to block the activation of SOCS1/STAT6 signal pathway, inhibiting TAM polarization (A). Iron could promote M1-like macrophage polarization by increasing miR-214 expression (B). Iron could increase the enzyme activity of JMJD3 to demethylate H3K27me3, relieving the transcriptional silencing of LPS-induced genes and facilitating M1-like macrophage polarization (C). Iron might promote macrophages toward pro-inflammatory phenotype through demethylating H4K20me3 by enhancing the enzyme activity of HR23A (D). Iron deficiency might cause the loss of H3K9Ac and H3K4me3 to reduce hepcidin expression, inhibiting M1-like macrophage polarization (E). Iron deficiency inhibits M1 activation (e.g., pro-inflammatory responses) possibly through increasing HDAC1 binding to the related genes (F). Iron deficiency inhibits M1-like phenotype by lowering hepcidin expression via enhancing HDAC3 binds chromatin at the hepcidin locus (G). H3K27me3, histone 3 lysine 27 trimethylation; H4K20me3, histone 4 lysine 20 trimethylation; HDAC, histone deacetylase; SOCS1, suppressor of cytokine signaling 1. “↑”, increase; “↓”, decrease. Question mark means that the mechanism needs experimental confirmation.
Paper: Ironing Out the Details: How Iron Orchestrates Macrophage Polarization. Yaoyao Xia, et al. Front Immunol. 2021;12:669566. PMC8149954, F3
Pathway figure: Ironing Out the Details: How Iron Orchestrates Macrophage Polarization
